A human disease entry

The disease described above: Other phagocyte defects
KEGG disease H00101
Category: Primary immunodeficiency

Chediak-Higashi syndrome (CHS) is a rare autosomal recessive disorder characterized by partial skin and ocular albinism, increased susceptibility to infections, and progressive neuropathy. Clinical reports of CHS have identified mutations throughout the CHS1/LYST gene. Griscelli syndrome (GS) is a rare autosomal recessive disorder caused by mutations in either the myosin VA (GS1), RAB27A (GS2) or melanophilin (GS3) genes. GS is characterized by partial albinism, hepatosplenomegaly, progressive neurological deterioration, hypogammaglobulinemia and pancytopenia. Abnormal-beta-actin disease accompanies neutrophil chemotactic dysfunction. Neutrophil specific granule deficiency is a rare disorder of neutrophil function characterized by a lack of neutrophil secondary granule proteins and associated with recurrent bacterial infections. It has been linked to a defect in the transcription factor CCAAT/enhancer binding protein (C/EBP) epsilon. Myeloperoxidase deficiency is the most common inherited disorder of neutrophils. Heterogeneous mutations in the gene encoding myeloperoxidase have been described. Glucose-6-phosphate dehydrogenase (G6PD) deficiency is an X-chromosomally transmitted disorder. The most frequent clinical manifestations of G6PD deficiency are neonatal jaundice, and acute haemolytic anaemia, which is usually triggered by an exogenous agent. Shwachman-Diamond syndrome (SDS) is a rare autosomal-recessive, multisystem disease characterized by exocrine pancreatic insufficiency, impaired hematopoiesis, and leukemia predisposition. The only gene known to be associated with SDS is SBDS, which encodes a ribosome maturation protein.

## Parent group
- Disorders of innate immunity
- Primary immunodeficiency disease

## Subgroups
- Chediak-Higashi syndrome
- Griscelli syndrome
- Neutrophil specific granule deficiency
- Myeloperoxidase deficiency
- Glucose 6-phosphate dehydrogenase deficiency
- Shwachman-Diamond syndrome

## Classification
- Human diseases in ICD-11 classification > 04 Diseases of the immune system > Primary immunodeficiencies > 4A00  Primary immunodeficiencies due to disorders of innate immunity

## Cross-references
- ICD-11: 4A00.Y
- MeSH: D010585

## References
- Lim MS and Elenitoba-Johnson KS. The molecular pathology of primary immunodeficiencies. J Mol Diagn 6:59-83 (2004) doi:10.1016/S1525-1578(10)60493-X
- Etzioni A. Novel aspects of phagocytic cell disorders. Curr Opin Allergy Clin Immunol 1:535-40 (2001) doi:10.1097/00130832-200112000-00007
- Dinauer MC et al. Inherited Neutrophil Disorders: Molecular Basis and New Therapies. Hematology Am Soc Hematol Educ Program 303-318 (2000) doi:10.1182/asheducation-2000.1.303
- Kumar A et al. Current perspectives on primary immunodeficiency diseases. Clin Dev Immunol 13:223-59 (2006) doi:10.1080/17402520600800705
- Geha RS et al. Primary immunodeficiency diseases: an update from the International Union of Immunological Societies Primary Immunodeficiency Diseases Classification Committee. J Allergy Clin Immunol 120:776-94 (2007) doi:10.1016/j.jaci.2007.08.053
